PMAIP1 (Homo sapiens): relations recorded in Comparative Toxicogenomics Database
This database curates links between chemicals and genes. Its gene-to-gene pairs are inferred by rule, often only because both genes are linked to the same chemical, so the cited papers may not show a direct effect.

PMAIP1 changes the state of PTK2 [PMID 21518486].
PMAIP1 controls expression of MCL1 [PMID 22843330, 35561756].
PMAIP1 has its expression controlled by ATF3 [PMID 20022965]; ATF4 [PMID 20022965]; BBC3 [PMID 35022897]; BRAF; BTRC [PMID 35561756]; EGF [PMID 24758408]; ESRRA [PMID 24967384]; GH1 [PMID 23851143]; HRAS; MCL1 [PMID 37760451]; MYC [PMID 18042711, 18641367]; NOG [PMID 27188386]; PIK3CA [PMID 20453058]; RELA [PMID 21737676]; SP1 [PMID 35561756]; TNFSF10 [PMID 19509267]; TP53 [PMID 10807576, 14684737, 15016801, 15126337, 15598651, 16166740 and 8 more]; TP73 [PMID 20686837, 21214929, 21516125, 21737676, 37760451].
PMAIP1 has its state changed by SLC31A1 [PMID 21737676, 25594011].
PMAIP1 is affected by (-)-anisomycin [PMID 24247028]; (-)-demecolcine [PMID 23649840]; (-)-epigallocatechin 3-gallate [PMID 22079256]; 1,3-benzothiazole-2-thiol [PMID 20713136]; 1,4-phenylenediamine [PMID 16314067, 20713136]; 1-chloro-2,4-dinitrobenzene [PMID 20713136]; 1-fluoro-2,4-dinitrobenzene [PMID 23999411]; 17alpha-ethynylestradiol [PMID 20170705, 26865667]; 17beta-estradiol [PMID 14699072, 19619570, 20106945, 20660070, 21185374, 23373633 and 2 more]; 2,3,7,8-tetrachlorodibenzodioxine [PMID 17101203, 17517823, 19619570, 20106945, 21632981, 29704546 and 1 more]; 2-(2-amino-3-methoxyphenyl)chromen-4-one [PMID 20802529]; 2-methylcholine [PMID 21179406]; 2-palmitoylglycerol [PMID 37199045]; 3,3',4,4',5-pentachlorobiphenyl [PMID 20840854]; 3,3'-diindolylmethane [PMID 22290291]; 4-(ethoxymethylene)-2-phenyloxazol-5-one [PMID 23999411]; 4-Nerolidylcatechol [PMID 22372875]; 4-hydroxyphenyl retinamide [PMID 17216584, 20022965]; 5-aza-2'-deoxycytidine [PMID 18608210, 23300844]; 5-fluorouracil; 6-O-methylguanine [PMID 29666243]; 6-bromoindirubin-3'-oxime [PMID 17991738]; 9,10-phenanthroquinone [PMID 29108775]; Arsenic Trioxide [PMID 19417148, 20458559, 21518486, 23851143, 24345465, 25258189 and 1 more]; Aurin [PMID 25477506].
PMAIP1 is affected by CGP 52608 [PMID 28238834]; Copper [PMID 30911355]; D-penicillamine [PMID 22843330]; Delta(9)-tetrahydrocannabinol [PMID 29691375]; Dodecyl gallate [PMID 20713136]; Glucose [PMID 33962019]; Glyphosate [PMID 31295307, 32800223]; L-ascorbic acid [PMID 17216584]; LY294002 [PMID 20856197]; Lactic Acid [PMID 30851411]; Licochalcone B [PMID 33647349]; N(6)-dimethylallyladenine [PMID 16129123]; N(alpha)-methyl-L-tryptophan [PMID 31054353]; N-Nitrosopyrrolidine [PMID 32234424]; N-acetyl-L-cysteine [PMID 18723479, 21144877]; N-benzyloxycarbonyl-L-leucyl-L-leucyl-L-leucinal [PMID 20802529, 23593480, 31806706]; N-methyl-4-phenylpyridinium [PMID 24810058]; Nutlin-3 [PMID 16014563, 20850924, 21109480, 21205074]; Pitavastatin [PMID 37956312]; Resveratrol [PMID 17636462, 19167446, 26341291]; S-(1,2-dichlorovinyl)-L-cysteine [PMID 33725128, 35811015]; SB-202190 [PMID 35561756]; Silver [PMID 23800688, 26014281]; Tiron [PMID 22372875]; U0126 [PMID 20802529].
PMAIP1 is affected by Zinc deficiency [PMID 18593933]; acetylsalicylic acid [PMID 15928584, 19936928]; acrolein [PMID 32699268]; acrylamide [PMID 32763439]; adefovir pivoxil [PMID 25596134]; aflatoxin B1 [PMID 19770486, 20106945, 21632981, 21641981, 22100608, 27153756 and 1 more]; all-trans-retinoic acid [PMID 12875902, 21532991]; alpha-pinene [PMID 32699268]; amphotericin B [PMID 28534445]; antimycin A [PMID 33512557]; arachidonic acid [PMID 16704987]; aristolochic acid A [PMID 26260164]; artenimol [PMID 21547369]; baicalein [PMID 17216584]; benzene [PMID 19162166, 20359517, 21144877, 21843810]; benzo[a]pyrene [PMID 19770486, 20064835, 20106945, 20840854, 21393351, 21632981 and 9 more]; benzo[a]pyrene diol epoxide I [PMID 17944540, 19150397, 20018196, 20382639, 27694624, 28593498]; benzyl bromide [PMID 20713136]; bis(2-chloroethyl) sulfide [PMID 18955075, 25102026]; bisphenol A [PMID 20170705, 25181051, 29275510, 30951980, 33296240]; bortezomib [PMID 16024631, 16166592, 16928686, 17898295, 18534018, 18641367 and 7 more]; butanal [PMID 26079696]; cadmium atom [PMID 21120746, 21694771, 28507149, 28949029, 33031904]; cadmium dichloride [PMID 20883709, 21787858, 25596134, 26260164, 26525392]; calcitriol [PMID 12875902, 16002434].
PMAIP1 is affected by cannabidiol [PMID 26504004, 30096889, 36519830]; carboplatin [PMID 20802529]; chelator [PMID 30911355]; chloroacetaldehyde [PMID 25596134]; chloromethylisothiazolinone [PMID 20713136]; chloroquine [PMID 35561756]; chlorpyrifos [PMID 32800223]; chromium(6+) [PMID 16166740]; cidofovir anhydrous [PMID 25596134]; cinnamaldehyde [PMID 20713136]; cisplatin [PMID 18176112, 19561079, 20802529, 21109480, 21516125, 21532991 and 10 more]; clodronic acid [PMID 25596134]; cobalt atom [PMID 24068677]; cobalt dichloride [PMID 19376846]; cobalt(2+) sulfate [PMID 20713136]; copper(II) chloride [PMID 20713136, 21035945]; copper(II) oxide [PMID 32285662]; copper(II) sulfate [PMID 19549813]; coumestrol [PMID 19167446]; crocidolite asbestos [PMID 18687144, 25757056]; curcumin [PMID 17332930]; cycloheximide [PMID 17216584]; cyclosporin A [PMID 20106945, 21632981, 25562108, 25596134, 26260164, 27989131]; deltamethrin [PMID 32800223]; deoxynivalenol [PMID 22846391, 24247028, 35307453].
PMAIP1 is affected by desferrioxamine B [PMID 33962019]; dichloromethane [PMID 20359517]; dimethyl sulfate [PMID 20713136]; dioxygen [PMID 25596134, 29690507]; disodium selenite [PMID 18175754]; dorsomorphin [PMID 27188386]; doxorubicin [PMID 16018998, 17653088, 20856197, 26873546, 27155237, 29653124 and 2 more]; elesclomol [PMID 18723479]; entinostat [PMID 26272509, 27188386]; ethanol [PMID 20713136]; ethyl methanesulfonate [PMID 23649840]; ethylbenzene [PMID 20359517]; etoposide [PMID 21801448]; eugenol [PMID 20713136]; fenvalerate [PMID 28949029]; flubendazole [PMID 32652169]; formaldehyde [PMID 20655997, 20713136, 23416264, 23649840]; genistein [PMID 26865667]; glutaraldehyde [PMID 20713136]; hydrogen peroxide [PMID 23410634]; hydroquinone [PMID 35561756]; indometacin [PMID 17401462]; ionomycin [PMID 24247028]; iopamidol [PMID 29705293]; irinotecan [PMID 15956246].
PMAIP1 is affected by iron dichloride [PMID 35984750]; isoprenaline [PMID 24286936]; leflunomide [PMID 28988120, 29427785]; lipopolysaccharide [PMID 27339419, 35811015]; lithium chloride [PMID 15711924]; maneb [PMID 18266926]; melatonin [PMID 33962019]; menadione [PMID 23410634]; mercury dibromide [PMID 26272509, 27188386]; mercury dichloride [PMID 20713136]; methotrexate [PMID 21114963, 21678067, 24967384]; methyl methanesulfonate [PMID 20713136, 23649840]; methylisothiazolinone [PMID 31629900]; methylmercury chloride [PMID 23179753, 26272509, 27188386, 28001369]; metiram [PMID 32800223]; mono(2-ethylhexyl) phthalate [PMID 24706461, 36695872]; motexafin gadolinium [PMID 16357179]; naphthoquinone [PMID 23811387]; nefazodone [PMID 27288927]; nickel atom [PMID 23195993, 25583101]; nickel dichloride [PMID 17312168, 23566959, 28552779]; nickel sulfate [PMID 16314067, 16780908]; nitric oxide [PMID 15126337]; o-xylene [PMID 20359517, 21144877]; ochratoxin A [PMID 30763683].
PMAIP1 is affected by organometallic compound [PMID 17210701]; oxaliplatin [PMID 20802529]; ozone [PMID 32699268]; p-chloromercuribenzoic acid [PMID 26272509, 27188386]; paracetamol [PMID 21420995, 25704631, 29067470, 33387578]; paraquat [PMID 18056701, 18266926, 27288846]; patulin [PMID 21844328]; pentanal [PMID 26079696]; perfluorononanoic acid [PMID 32588087]; pevonedistat [PMID 24634471]; phenobarbital [PMID 19159669]; phenylmercury acetate [PMID 26272509, 27188386]; pitavastatin [PMID 37956312]; potassium chromate [PMID 22079256]; potassium dichromate [PMID 20713136]; progesterone [PMID 20660070]; promethazine [PMID 31682805]; quercetin [PMID 21632981]; raloxifene hydrochloride [PMID 16497877]; rigosertib [PMID 21812421, 22351695]; ruthenium atom [PMID 17210701]; ruthenium molecular entity [PMID 17210701]; sanguinarine [PMID 24345465]; selinexor [PMID 37899423]; silicon dioxide [PMID 19073995, 25351596].
PMAIP1 is affected by simvastatin [PMID 20045437]; sodium arsenite [PMID 16166651, 20477944, 20883709, 29301061]; sorafenib [PMID 17991738]; sulindac sulfide [PMID 16184548]; sunitinib [PMID 31533062]; tebufenpyrad [PMID 33512557]; temozolomide [PMID 31758290]; tert-butyl hydroperoxide [PMID 23410634]; thapsigargin [PMID 16018998, 17216584, 20022965, 24247028]; thifluzamide [PMID 33512557]; thiostrepton [PMID 22321511]; toluene [PMID 20359517, 21144877]; torcetrapib [PMID 23228038]; triacsin C [PMID 16704987]; trichloroethene [PMID 20359517]; troglitazone [PMID 28934090]; urethane [PMID 28818685]; valproic acid [PMID 15901671, 20546886, 23179753, 24383497, 25979313, 27188386 and 2 more]; venetoclax [PMID 30647404, 35561756]; versicolorin A [PMID 32106047]; volatile organic compound [PMID 32699268]; vorinostat [PMID 18641367, 19509267, 21652541]; zinc acetate [PMID 16357179].
PMAIP1 is in a complex with ATF4; RELA; RORA.